Reaction: 1,2-Diacyl-sn-glycerol(14:0/20:5(5Z,8Z,11Z,14Z,17Z)) + Phosphatidylethanolamine(18:0/16:0) = Triacylglycerol (14:0/20:5(5Z,8Z,11Z,14Z,17Z)/16:0) + 1-octadecanoyl-sn-glycero-3-phosphoethanolamine
Not balanced or not checked.
Compounds:
- 1,2-Diacyl-sn-glycerol(14:0/20:5(5Z,8Z,11Z,14Z,17Z)) (MNXM1091508; biggM:12dgr140205n3)
- Phosphatidylethanolamine(18:0/16:0) (MNXM1093867; biggM:pe180160)
- Triacylglycerol (14:0/20:5(5Z,8Z,11Z,14Z,17Z)/16:0) (MNXM1094163; biggM:tag140205n3160)
- 1-octadecanoyl-sn-glycero-3-phosphoethanolamine (MNXM722840; chebi:75036), C23H48NO7P, charge 0, SMILES CCCCCCCCCCCCCCCCCC(=O)OC[C@@H](O)COP(=O)([O-])OCC[NH3+]

The same reaction in each source database:
- BiGG: 1-Acyl-sn-glycero-3-phosphoethanolamine (n-C18:0) + Triacylglycerol (14:0/20:5(5Z,8Z,11Z,14Z,17Z)/16:0) = 1,2-Diacyl-sn-glycerol(14:0/20:5(5Z,8Z,11Z,14Z,17Z)) + Phosphatidylethanolamine(18:0/16:0)

Names: Phospholipid: diacylglycerol acyltransferase (14:0/20:5(5Z,8Z,11Z,14Z,17Z)/16:0)

Source identifiers: BiGG PLDAGAT_MYRS_EPA_PALM_PE_12_c
MetaNetX MNXR161718
